# zinc finger MIZ domain-containing protein
KEGG ortholog K22403
Symbol: ZMIZ

[Diseases]
* Neurodevelopmental disorder with dysmorphic facies and skeletal anomalies (H02460)

[Functional classification]
* KEGG Orthology (KO) > Not Included in Pathway or Brite > Unclassified: genetic information processing > Transcription

[Genes in model organisms]
* Homo sapiens (human): ZMIZ1, ZMIZ2
* Mus musculus (house mouse): Zmiz1, Zmiz2
* Drosophila melanogaster (fruit fly): tna
* Rattus norvegicus (rat): Zmiz2, Zmiz1
* Danio rerio (zebrafish): zmiz2, zmiz1a

[References]
* Sharma M et al. hZimp10 is an androgen receptor co-activator and forms a complex with SUMO-1 at replication foci. EMBO J 22:6101-14 (2003) doi:10.1093/emboj/cdg585
* Huang CY et al. hZimp7, a novel PIAS-like protein, enhances androgen receptor-mediated transcription and interacts with SWI/SNF-like BAF complexes. Mol Endocrinol 19:2915-29 (2005) doi:10.1210/me.2005-0097
